Pathway: (R)-pantothenate biosynthesis
Organism: Caulobacter vibrioides (strain NA1000 / CB15N) (Caulobacter crescentus)

Class: Cofactor biosynthesis

Sub-pathway: (R)-pantoate from 3-methyl-2-oxobutanoate
Step 1 of 2: 3-methyl-2-oxobutanoate hydroxymethyltransferase, gene panB (CCNA_01723), UniProt B8GVL8, EC 2.1.2.11
  (6R)-5,10-methylene-5,6,7,8-tetrahydrofolate + 3-methyl-2-oxobutanoate + H2O = 2-dehydropantoate + (6S)-5,6,7,8-tetrahydrofolate [RHEA:11824]
  Cofactors: Mg(2+)
  Location: Cytoplasm
  Evidence for the pathway: by sequence model

Sub-pathway: beta-alanine from L-aspartate
Step 1 of 1: Aspartate 1-decarboxylase, gene panD (CCNA_02380), UniProt B8GYS2, EC 4.1.1.11
  L-aspartate + H(+) = beta-alanine + CO2 [RHEA:19497]
  Cofactors: pyruvate
  Location: Cytoplasm
  Function: Catalyzes the pyruvoyl-dependent decarboxylation of aspartate to produce beta-alanine.
  Evidence for the pathway: by sequence model
